Left side:
- 2-deoxypolytolypin [2-deoxypolytolypin(2−)]: CHEBI:231462; formula C30H44O6, charge -2; SMILES CC(C)[C@H]1CC[C@@H]2[C@]1(C)CC[C@]1(C)C3=CC[C@H]4[C@](C)(C(=O)[O-])[C@@H](O)C[C@@H](O)[C@]4(C(=O)[O-])[C@H]3CC[C@@]21C
- reduced [NADPH--hemoprotein reductase]: GENERIC:11964; reactive part FMNH2 (CHEBI:57618)
- O2 [dioxygen]: CHEBI:15379; formula O2, charge 0; SMILES O=O
Right side:
- polytolypin [polytolypin(2−)]: CHEBI:231461; formula C30H44O7, charge -2; SMILES CC(C)[C@H]1CC[C@@H]2[C@]1(C)CC[C@]1(C)C3=CC[C@H]4[C@](C)(C(=O)[O-])[C@@H](O)[C@H](O)[C@@H](O)[C@]4(C(=O)[O-])[C@H]3CC[C@@]21C
- oxidized [NADPH--hemoprotein reductase]: GENERIC:11965; reactive part FMN (CHEBI:58210)
- H2O [water]: CHEBI:15377; formula H2O, charge 0; SMILES O
- H(+) [hydron]: CHEBI:15378; formula H, charge 1; SMILES [H+]
Reaction SMILES (left to right): [H][C@@]12CC[C@H](C(C)C)[C@@]1(C)CC[C@]1(C)/C3=C/C[C@]4([H])[C@](C(=O)[O-])([C@H](O)C[C@H](O)[C@@]4(C)C(=O)[O-])[C@@]3([H])CC[C@@]21C.CC1=C(C)C=C2C(=C1)NC1=C(NC(=O)NC1=O)N2C[C@H](O)[C@H](O)[C@H](O)COP(=O)([O-])[O-].O=O>>[H][C@@]12CC[C@H](C(C)C)[C@@]1(C)CC[C@]1(C)/C3=C/C[C@]4([H])[C@](C(=O)[O-])([C@H](O)[C@@H](O)[C@H](O)[C@@]4(C)C(=O)[O-])[C@@]3([H])CC[C@@]21C.CC1=C(C)C=C2C(=C1)/N=C1/C(=O)[N-]C(=O)N=C1N2C[C@H](O)[C@H](O)[C@H](O)COP(=O)([O-])[O-].[H]O[H].[H+]
Status: approved, chemically balanced.

Enzymes curated in Swiss-Prot (1 proteins, 1 organisms):
- Polytolypa hystricis (strain UAMH7299): polB, Cytochrome P450 monooxygenase polB (A0A2B7YD52; physiological direction left-to-right; experimental; PMID:36602159)

Literature: PMID:36602159

These participants make up RHEA:80235: 2-deoxypolytolypin + reduced [NADPH--hemoprotein reductase] + O2 = polytolypin + oxidized [NADPH--hemoprotein reductase] + H2O + H(+)
